Left side:
- D-maltotriose [α-D-Glcp-(1→4)-α-D-Glcp-(1→4)-D-Glcp]: CHEBI:140999; formula C18H32O16, charge 0; SMILES OC[C@H]1O[C@H](O[C@H]2[C@H](O)[C@@H](O)[C@@H](O[C@H]3[C@H](O)[C@@H](O)C(O)O[C@@H]3CO)O[C@@H]2CO)[C@H](O)[C@@H](O)[C@@H]1O
- H2O [water]: CHEBI:15377; formula H2O, charge 0; SMILES O
Right side:
- D-maltose [maltose]: CHEBI:17306; formula C12H22O11, charge 0; SMILES OC[C@H]1O[C@H](O[C@H]2[C@H](O)[C@@H](O)C(O)O[C@@H]2CO)[C@H](O)[C@@H](O)[C@@H]1O
- alpha-D-glucose [α-D-glucose]: CHEBI:17925; formula C6H12O6, charge 0; SMILES OC[C@H]1O[C@H](O)[C@H](O)[C@@H](O)[C@@H]1O
Reaction SMILES (left to right): OC[C@H]1O[C@H](O[C@H]2[C@H](O)[C@@H](O)[C@@H](O[C@H]3[C@H](O)[C@@H](O)C(O)O[C@@H]3CO)O[C@@H]2CO)[C@H](O)[C@@H](O)[C@@H]1O.[H]O[H]>>OC[C@H]1O[C@H](O[C@H]2[C@H](O)[C@@H](O)C(O)O[C@@H]2CO)[C@H](O)[C@@H](O)[C@@H]1O.OC[C@H]1O[C@H](O)[C@H](O)[C@@H](O)[C@@H]1O
Status: approved, chemically balanced.

Enzymes curated in Swiss-Prot (1 proteins, 1 organisms):
- Homo sapiens (Human): MGAM, Maltase-glucoamylase (O43451; physiological direction left-to-right; experimental; PMID:18036614, PMID:18356321, PMID:22058037)

Literature: PMID:22058037, PMID:18036614

These participants make up RHEA:27970: D-maltotriose + H2O = D-maltose + alpha-D-glucose
Cross-references: EcoCyc RXN0-5183; MetaCyc RXN0-5183
